Text mining of the figure suggests these Homo sapiens genes: LPL, TG, MARCKS

Caption: Central regulation of leptin signaling, autonomic innervation of the adipocyte and β-cell, and the starvation response. (A) The arcuate nucleus transduces the peripheral leptin signal as one of sufficiency or deficiency. In leptin sufficiency, efferents from the hypothalamus synapse in the locus coeruleus, which stimulates the sympathetic nervous system. In leptin deficiency, efferents from the hypothalamus stimulate the dorsal motor nucleus of the vagus. (B) Autonomic innervation and hormonal stimulation of white adipose tissue. In leptin sufficiency, norepinephrine binds to the β3-adrenergic receptor, which stimulates hormone-sensitive lipase, promoting lipolysis of stored triglyceride into free fatty acids. In leptin deficiency, vagal acetylcholine increases adipose tissue insulin sensitivity (documented only in rats to date), promotes uptake of glucose and free fatty acids for lipogenesis, and promotes triglyceride uptake through activation of lipoprotein lipase. (C) Autonomic innervation and hormonal stimulation of the β-cell. Glucose entering the cell is converted to glucose-6-phosphate by the enzyme glucokinase, generating ATP, which closes an ATP-dependent potassium channel, resulting in cell depolarization. A voltage-gated calcium channel opens, allowing for intracellular calcium influx, which activates neurosecretory mechanisms leading to insulin vesicular exocytosis. In leptin sufficiency, norepinephrine binds to α2-adrenoceptors on the β-cell membrane to stimulate inhibitory G proteins, decrease adenyl cyclase and its product cAMP, and thereby reduce protein kinase A levels and insulin release. In leptin deficiency, the vagus stimulates insulin secretion through three mechanisms. First, acetylcholine binds to a M3 muscarinic receptor, opening a sodium channel, which augments the ATP-dependent cell depolarization, increasing the calcium influx, and insulin exocytosis. Secondly, acetylcholine activates a pathway that increases protein kinase C, which also promotes insulin secretion. Thirdly, the vagus innervates L-cells of the small intestine, which secrete glucagon-like peptide-1, which activates protein kinase A, contributing to insulin exocytosis. Octreotide binds to a somatostatin receptor on the β-cell, which is coupled to the voltage-gated calcium channel, limiting calcium influx and the amount of insulin released in response to glucose. (Lustig, ; reprinted with kind permission of Humana, Totowa, NJ, USA). α2-AR, α2-adrenergic receptor; β3-AR, β3-adrenergic receptor; AC, adenyl cyclase; ACh, acetylcholine; DAG, diacylglycerol; DMV, dorsal motor nucleus of the vagus; FFA, free fatty acids; Gi, inhibitory G protein; GK, glucokinase; GLP-1, glucagon-like peptide-1; GLP-1R, GLP-1 receptor; Glu-6-PO4, glucose-6-phosphate; Glut4, glucose transporter-4; HSL, hormone-sensitive lipase; IML, intermediolateral cell column; IP3, inositol triphosphate; LC, locus coeruleus; LHA, lateral hypothalamic area; LPL, lipoprotein lipase; MARCKS, myristoylated alanine-rich protein kinase C substrate; NE, norepinephrine; PIP2, phosphatidylinositol; PKA, protein kinase A; PKC, protein kinase C; PLC, phospholipase C; PVN, paraventricular nucleus; SSTR5, somatostatin-5 receptor; TG, triglyceride; VCa, voltage-gated calcium channel; VMH, ventromedial hypothalamus; SUR, sufonylurea receptor (Lustig, ). From Nature Publishing Group, with permission.
Paper: Hypothalamic Obesity after Craniopharyngioma: Mechanisms, Diagnosis, and Treatment. Robert H. Lustig. Front Endocrinol (Lausanne). 2011;2:60. PMC3356006, F2
Pathway figure: Central regulation of leptin signaling, autonomic innervation of the adipocyte and Beta-cell, and the starvation response
